Reaction catalysed:
- S-adenosyl-L-methionine + 5-hydroxybenzimidazole ribotide = S-adenosyl-L-homocysteine + 5-methoxybenzimidazole ribotide
Rhea reactions: 5-hydroxybenzimidazole ribotide + S-adenosyl-L-methionine = 5-methoxybenzimidazole ribotide + S-adenosyl-L-homocysteine + H(+) (RHEA:86399)

This is EC 2.1.1.405, 5-hydroxybenzimidazole ribotide O-methyltransferase.
Class: Transferases (EC 2.-.-.-) > Transferring one-carbon groups (EC 2.1.-.-) > Methyltransferases (EC 2.1.1.-)
Comments:
- The enzyme, characterized from the bacteria Eubacterium limosum and Moorella thermoacetica, participates in an anaerobic pathway for the biosynthesis the lower ligand used in cobalamin.
- Different species produce different lower ligands (i.e., 5-hydroxybenzimidazole, 5-methoxybenzimidazole, 5-methoxy-6-methylbenzimidazole, or 5,6-dimethylbenzimidazole).
